ModelSEED biochemistry: compounds

1-(9Z-octadecenoyl)-2-(9Z,12Z-octadecadienoyl)-sn-glycerol (cpd40586): formula C39H70O5, charge 0; SMILES CCCCC/C=C\C/C=C\CCCCCCCC(=O)O[C@@H](CO)COC(=O)CCCCCCC/C=C\CCCCCCCC; InChIKey BLZVZPYMHLXLHG-JOBMVARSSA-N; synonyms (2S)-1-hydroxy-3-[(9Z)-octadec-9-enoyloxy]propan-2-yl (9Z,12Z)-octadeca-9,12-dienoate; DAG(18:1/18:2); DAG(18:1n9/18:2n6); DAG(18:1w9/18:2w6); DAG(36:3); DG (18:1(n-9)/18:2(n-6)/0:0); DG(18:1/18:2); DG(18:1/18:2/0:0); ChEBI 75450; reaction: H2O + 1-(9Z-octadecenoyl)-2-(9Z,12Z-octadecadienoyl)-sn-glycerol => H+ + Oleate + 2-(9Z,12Z-octadecadienoyl)-glycerol (rxn50827)
1-octanoyl-2-(9Z)-octadecenoyl-sn-glycerol (cpd40588): formula C29H54O5, charge 0; SMILES CCCCCCCC/C=C\CCCCCCCC(=O)O[C@@H](CO)COC(=O)CCCCCCC; InChIKey KJIDXLFNTLKOKK-FVDMPLEPSA-N; synonyms (2S)-1-hydroxy-3-(octanoyloxy)propan-2-yl (9Z)-octadec-9-enoate; DG (8:0/18:1(n-9)/0:0); ChEBI 75462; reaction: Octanoyl-CoA + 2-mono-C18:1 <=> CoA + 1-octanoyl-2-(9Z)-octadecenoyl-sn-glycerol (rxn50750)
1-dodecanoyl-2-(9Z)-octadecenoyl-sn-glycerol (cpd40589): formula C33H62O5, charge 0; SMILES CCCCCCCC/C=C\CCCCCCCC(=O)O[C@@H](CO)COC(=O)CCCCCCCCCCC; InChIKey GFDAVCSAIGBIQQ-WQUIGTGHSA-N; synonyms (2S)-1-(dodecanoyloxy)-3-hydroxypropan-2-yl (9Z)-octadec-9-enoate; DG (12:0/18:1(n-9)/0:0); ChEBI 75463; reaction: Lauroyl-CoA + 2-mono-C18:1 <=> CoA + 1-dodecanoyl-2-(9Z)-octadecenoyl-sn-glycerol (rxn50751)
1-tetradecanoyl-2-(9Z)-octadecenoyl-sn-glycerol (cpd40590): formula C35H66O5, charge 0; SMILES CCCCCCCC/C=C\CCCCCCCC(=O)O[C@@H](CO)COC(=O)CCCCCCCCCCCCC; InChIKey XEQQGHISHUGMIP-ASUORMEESA-N; synonyms (2S)-1-hydroxy-3-(tetradecanoyloxy)propan-2-yl (9Z)-octadec-9-enoate; DAG(14:0/18:1); DG (14:0/18:1(n-9)/0:0); DG(14:0/18:1/0:0); ChEBI 75465; reaction: Myristoyl-CoA + 2-mono-C18:1 <=> CoA + 1-tetradecanoyl-2-(9Z)-octadecenoyl-sn-glycerol (rxn50752)
1-eicosanoyl-2-(9Z)-octadecenoyl-sn-glycerol (cpd40592): formula C41H78O5, charge 0; SMILES CCCCCCCC/C=C\CCCCCCCC(=O)O[C@@H](CO)COC(=O)CCCCCCCCCCCCCCCCCCC; InChIKey OTBWOSZDBGKQNH-WRDQRZSUSA-N; synonyms (2S)-3-hydroxy-2-[(9Z)-octadec-9-enoyloxy]propyl icosanoate; DG (20:0/18:1(n-9)/0:0); ChEBI 75470; reaction: Icosanoyl-CoA + 2-mono-C18:1 <=> CoA + 1-eicosanoyl-2-(9Z)-octadecenoyl-sn-glycerol (rxn50755)
1-(9Z,12Z)-octadecadienoyl-2-(9Z)-octadecenoyl-sn-glycerol (cpd40593): formula C39H70O5, charge 0; SMILES CCCCC/C=C\C/C=C\CCCCCCCC(=O)OC[C@H](CO)OC(=O)CCCCCCC/C=C\CCCCCCCC; InChIKey FQNNBQJKEBDPQS-QPNAJOTBSA-N; synonyms (2S)-3-hydroxy-2-[(9Z)-octadec-9-enoyloxy]propyl (9Z,12Z)-octadeca-9,12-dienoate; DG (18:2(n-6)/18:1(n-9)/0:0); Z-(-)-alpha-linoleoyl-beta-oleoyl-glycerin; ChEBI 75471; reaction: Linoleoyl-CoA + 2-mono-C18:1 <=> CoA + 1-(9Z,12Z)-octadecadienoyl-2-(9Z)-octadecenoyl-sn-glycerol (rxn50756)
1-(5Z,8Z,11Z,14Z)-eicosatetraenoyl-2-(9Z)-octadecenoyl-sn-glycerol (cpd40594): formula C41H70O5, charge 0; SMILES CCCCC/C=C\C/C=C\C/C=C\C/C=C\CCCC(=O)OC[C@H](CO)OC(=O)CCCCCCC/C=C\CCCCCCCC; InChIKey YOXLBXCEDZBDAK-CIFJYXINSA-N; synonyms (2S)-3-hydroxy-2-[(9Z)-octadec-9-enoyloxy]propyl (5Z,8Z,11Z,14Z)-icosa-5,8,11,14-tetraenoate; DG (20:4(n-6)/18:1(n-9)/0:0); ChEBI 75472; reaction: Arachidonyl-CoA + 2-mono-C18:1 <=> CoA + 1-(5Z,8Z,11Z,14Z)-eicosatetraenoyl-2-(9Z)-octadecenoyl-sn-glycerol (rxn50757)
2-(9Z-octadecenoyl)-3-octadecanoyl-sn-glycerol (cpd40599): formula C39H74O5, charge 0; SMILES CCCCCCCC/C=C\CCCCCCCC(=O)O[C@H](CO)COC(=O)CCCCCCCCCCCCCCCCC; InChIKey SAEPUUXWQQNLGN-XZRWTQCASA-N; synonyms (2R)-1-hydroxy-3-(octadecanoyloxy)propan-2-yl (9Z)-octadec-9-enoate; 2-(9Z)-octadecenoyl-3-octadecanoyl-sn-glycerol; DG (0:0/18:1(n-9)/18:0); sn-2-oleoyl-3-stearoyl diglyceride; ChEBI 75558; reaction: H2O + 1-hexadecanoyl-2-(9Z)-octadecenoyl-3-octadecanoyl-sn-glycerol => H+ + Palmitate + 2-(9Z-octadecenoyl)-3-octadecanoyl-sn-glycerol (rxn51319)
1-dodecanoyl-2-(9Z-octadecenoyl)-glycerol (cpd40603): formula C33H62O5, charge 0; SMILES CCCCCCCC/C=C\CCCCCCCC(=O)OC(CO)COC(=O)CCCCCCCCCCC; InChIKey GFDAVCSAIGBIQQ-NXVVXOECSA-N; synonyms 1(3)-lauroyl-2-oleoyl-glycerol; 1-(dodecanoyloxy)-3-hydroxypropan-2-yl (9Z)-octadec-9-enoate; lauroyl-oleoyl-glycerol; ChEBI 75579; reaction: Oleoyl-CoA + 1-dodecanoylglycerol <=> CoA + 1-dodecanoyl-2-(9Z-octadecenoyl)-glycerol (rxn50759)
1-tetradecanoyl-2-(9Z-octadecenoyl)-glycerol (cpd40604): formula C35H66O5, charge 0; SMILES CCCCCCCC/C=C\CCCCCCCC(=O)OC(CO)COC(=O)CCCCCCCCCCCCC; InChIKey XEQQGHISHUGMIP-MSUUIHNZSA-N; synonyms 1(3)-myristoyl-2-oleoyl glycerol; 1-hydroxy-3-(tetradecanoyloxy)propan-2-yl (9Z)-octadec-9-enoate; myristoyl-oleoyl-glycerol; ChEBI 75582; reaction: Oleoyl-CoA + 1-tetradecanoylglycerol <=> CoA + 1-tetradecanoyl-2-(9Z-octadecenoyl)-glycerol (rxn50760)
2-hydroxyhexadecyl hexadecanoate (cpd40608): formula C32H64O3, charge 0; SMILES CCCCCCCCCCCCCCCC(=O)OCC(O)CCCCCCCCCCCCCC; InChIKey QQWGYOFOZDNGPY-UHFFFAOYSA-N; synonyms 2-hydroxycetyl palmitate; 2-hydroxyhexadecyl palmitate; hexadecanoic acid, 2-hydroxyhexadecyl ester; ChEBI 75587; reaction: Palmitoyl-CoA + hexadecane-1,2-diol <=> CoA + 2-hydroxyhexadecyl hexadecanoate (rxn50768)
1-octadecanoyl-2-(9Z)-octadecenoylglycerol (cpd40609): formula C39H74O5, charge 0; SMILES CCCCCCCC/C=C\CCCCCCCC(=O)OC(CO)COC(=O)CCCCCCCCCCCCCCCCC; InChIKey SAEPUUXWQQNLGN-ZZEZOPTASA-N; synonyms 1(3)-stearoyl-2-oleoylglycerol; 1-hydroxy-3-(octadecanoyloxy)propan-2-yl (9Z)-octadec-9-enoate; ChEBI 75590; reaction: Oleoyl-CoA + 1-glyceryl stearate <=> CoA + 1-octadecanoyl-2-(9Z)-octadecenoylglycerol (rxn50762)
1,2-O,O-dihexadecanoyl-1,2-hexadecanediol (cpd40610): formula C48H94O4, charge 0; SMILES CCCCCCCCCCCCCCCC(=O)OCC(CCCCCCCCCCCCCC)OC(=O)CCCCCCCCCCCCCCC; InChIKey JBXHTKYUTHLVLY-UHFFFAOYSA-N; synonyms 2-hexadecanoyloxyhexadecyl hexadecanoate; hexadecane-1,2-diyl dihexadecanoate; ChEBI 75608; reaction: 2 Palmitoyl-CoA + hexadecane-1,2-diol <=> 2 CoA + 1,2-O,O-dihexadecanoyl-1,2-hexadecanediol (rxn50777)
1-(9Z,12Z,15Z-octadecatrienoyl)-2-(9Z-octadecenoyl)-glycerol (cpd40611): formula C39H68O5, charge 0; SMILES CC/C=C\C/C=C\C/C=C\CCCCCCCC(=O)OCC(CO)OC(=O)CCCCCCC/C=C\CCCCCCCC; InChIKey LYYSCXLWEIVEFO-MURDYDGNSA-N; synonyms 1(3)-alpha-linolenoyl-2-oleoylglycerol; 3-hydroxy-2-[(9Z)-octadec-9-enoyloxy]propyl (9Z,12Z,15Z)-octadeca-9,12,15-trienoate; ChEBI 75609; reaction: Oleoyl-CoA + 1-(9Z,12Z,15Z-octadecatrienoyl)-glycerol <=> CoA + 1-(9Z,12Z,15Z-octadecatrienoyl)-2-(9Z-octadecenoyl)-glycerol (rxn50764)
1-(5Z,8Z,11Z,14Z-eicosatetraenoyl)-2-(9Z-octadecenoyl)-glycerol (cpd40613): formula C41H70O5, charge 0; SMILES CCCCC/C=C\C/C=C\C/C=C\C/C=C\CCCC(=O)OCC(CO)OC(=O)CCCCCCC/C=C\CCCCCCCC; InChIKey YOXLBXCEDZBDAK-JNDMHECXSA-N; synonyms 1(3)-arachidonoyl-2-oleoylglycerol; 3-hydroxy-2-[(9Z)-octadec-9-enoyloxy]propyl (5Z,8Z,11Z,14Z)-icosa-5,8,11,14-tetraenoate; ChEBI 75611; reaction: Oleoyl-CoA + 1-Arachidonoylglycerol <=> CoA + 1-(5Z,8Z,11Z,14Z-eicosatetraenoyl)-2-(9Z-octadecenoyl)-glycerol (rxn50765)
1-(9Z,12Z-octadecadienoyl)-2-(9Z-octadecenoyl)-glycerol (cpd40614): formula C39H70O5, charge 0; SMILES CCCCC/C=C\C/C=C\CCCCCCCC(=O)OCC(CO)OC(=O)CCCCCCC/C=C\CCCCCCCC; InChIKey FQNNBQJKEBDPQS-LTEAFHAISA-N; synonyms 1(3)-linoleoyl-2-oleoylglycerol; 3-hydroxy-2-[(9Z)-octadec-9-enoyloxy]propyl (9Z,12Z)-octadeca-9,12-dienoate; ChEBI 75614; reaction: Oleoyl-CoA + 1-(9Z,12Z-octadecadienoyl)-glycerol <=> CoA + 1-(9Z,12Z-octadecadienoyl)-2-(9Z-octadecenoyl)-glycerol (rxn50763)
gentamicin C (cpd40615): formula C19H42N5O7R2, charge 5; SMILES *[NH2+][C@H](*)[C@@H]1CC[C@@H]([NH3+])[C@@H](O[C@H]2[C@H](O)[C@@H](O[C@H]3OC[C@](C)(O)[C@H]([NH2+]C)[C@H]3O)[C@H]([NH3+])C[C@@H]2[NH3+])O1; ChEBI 75616; reaction: Acetyl-CoA + gentamicin C <=> CoA + H+ + N(3)-acetylgentamycin C (rxn48907)
N(3)-acetylgentamycin C (cpd40616): formula C21H43N5O8R2, charge 4; SMILES *[NH2+][C@H](*)[C@@H]1CC[C@@H]([NH3+])[C@@H](O[C@H]2[C@H](O)[C@@H](O[C@H]3OC[C@](C)(O)[C@H]([NH2+]C)[C@H]3O)[C@H]([NH3+])C[C@@H]2NC(C)=O)O1; ChEBI 75617; reaction: Acetyl-CoA + gentamicin C <=> CoA + H+ + N(3)-acetylgentamycin C (rxn48907)
hexadecanyl (9Z)-octadecenoate (cpd40617): formula C34H66O2, charge 0; SMILES CCCCCCCC/C=C\CCCCCCCC(=O)OCCCCCCCCCCCCCCCC; InChIKey JYTMDBGMUIAIQH-ZPHPHTNESA-N; synonyms 1-hexadecyl oleate; WE(16:0/18:1(9Z)); hexadecanol oleate ester; hexadecyl (9Z)-octadec-9-enoate; ChEBI 75622; reaction: Oleoyl-CoA + Hexadecanol <=> CoA + hexadecanyl (9Z)-octadecenoate (rxn50780)
(9Z)-hexadecen-1-ol (cpd40618): formula C16H32O, charge 0; SMILES CCCCCC/C=C\CCCCCCCCO; InChIKey LBIYNOAMNIKVKF-FPLPWBNLSA-N; synonyms (9Z)-9-hexadecen-1-ol; (9Z)-hexadec-9-en-1-ol; cis-9-hexadecenol; palmitoleic alcohol; palmitoleyl alcohol; ChEBI 75623; reaction: Oleoyl-CoA + (9Z)-hexadecen-1-ol <=> CoA + 1-O-(9Z)-hexadecenyl (9Z)-octadecenoate (rxn50781)
1-O-(9Z)-hexadecenyl (9Z)-octadecenoate (cpd40619): formula C34H64O2, charge 0; SMILES CCCCCC/C=C\CCCCCCCCOC(=O)CCCCCCC/C=C\CCCCCCCC; InChIKey XGLAPGGDOHJURU-KXYOHKLBSA-N; synonyms (9Z)-hexadec-9-en-1-yl (9Z)-octadec-9-enoate; WE(16:1(9Z)/18:1(9Z)); ChEBI 75624; reaction: Oleoyl-CoA + (9Z)-hexadecen-1-ol <=> CoA + 1-O-(9Z)-hexadecenyl (9Z)-octadecenoate (rxn50781)
1-O-octadecyl (9Z)-octadecenoate (cpd40620): formula C36H70O2, charge 0; SMILES CCCCCCCC/C=C\CCCCCCCC(=O)OCCCCCCCCCCCCCCCCCC; InChIKey WRPMUZXHQKAAIC-ZZEZOPTASA-N; synonyms 1-octadecyl oleate; WE(18:0/18:1(9Z)); octadecan-1-ol (9Z)-octadecenoate ester; octadecanyl 9Z-octadecenoate; octadecyl (9Z)-octadec-9-enoate; ChEBI 75625; reaction: Oleoyl-CoA + 1-octadecanol <=> CoA + 1-O-octadecyl (9Z)-octadecenoate (rxn50782)
1-O-(9Z)-octadecenyl (9Z)-octadecenoate (cpd40621): formula C36H68O2, charge 0; SMILES CCCCCCCC/C=C\CCCCCCCCOC(=O)CCCCCCC/C=C\CCCCCCCC; InChIKey BARWIPMJPCRCTP-CLFAGFIQSA-N; synonyms (9Z)-octadec-9-en-1-yl (9Z)-octadec-9-enoate; (Z)-octadec-9-enyl oleate; 9Z-octadecenyl 9Z-octadecenoate; WE(18:1(9Z)/18:1(9Z)); octadecen-1-ol oleate ester; oleic acid oleyl ester; ChEBI 75626; reaction: Oleoyl-CoA + (9Z)-octadecen-1-ol <=> CoA + 1-O-(9Z)-octadecenyl (9Z)-octadecenoate (rxn50783)
1-O-eicosanyl (9Z)-octadecenoate (cpd40622): formula C38H74O2, charge 0; SMILES CCCCCCCC/C=C\CCCCCCCC(=O)OCCCCCCCCCCCCCCCCCCCC; InChIKey HKJBUPVMFYBSHI-PYCFMQQDSA-N; synonyms WE(20:0/18:1(9Z)); eicosanyl 9Z-octadecenoate; icosan-1-ol oleate ester; icosanyl (9Z)-octadecenoate; icosyl (9Z)-octadec-9-enoate; ChEBI 75628; reaction: Oleoyl-CoA + 1-eicosanol <=> CoA + 1-O-eicosanyl (9Z)-octadecenoate (rxn50784)
1-O-hexadecyl (9Z)-hexadecenoate (cpd40623): formula C32H62O2, charge 0; SMILES CCCCCC/C=C\CCCCCCCC(=O)OCCCCCCCCCCCCCCCC; InChIKey YEHRXIRYXGNEDS-PEZBUJJGSA-N; synonyms WE(16:0/16:1(9Z)); hexadecan-1-ol (9Z)-hexadecenoate ester; hexadecyl (9Z)-hexadec-9-enoate; ChEBI 75629; reaction: Hexadecanol + 16:1-delta9-CoA <=> CoA + 1-O-hexadecyl (9Z)-hexadecenoate (rxn50785)
hexadecanyl octadecanoate (cpd40624): formula C34H68O2, charge 0; SMILES CCCCCCCCCCCCCCCCCC(=O)OCCCCCCCCCCCCCCCC; InChIKey SSZBUIDZHHWXNJ-UHFFFAOYSA-N; synonyms WE(16:0/18:0); cetyl alcohol stearate; cetyl stearate; hexadecan-1-ol octadecanoate ester; hexadecyl octadecanoate; stearic acid hexadecyl ester; ChEBI 75631; reaction: strcoa + Hexadecanol <=> CoA + hexadecanyl octadecanoate (rxn50786)